Dclre1c (MGI:MGI:2441769)
GO-CAM causal activity model. Organism: Mus musculus.

Annotated activities:
- Dclre1c has 5'-3' exonuclease activity [sequence orthology: PMID 12504013]
- Dclre1c acts causally upstream of or within chromosome organization [mutant phenotype: PMID 12615897]
- Dclre1c acts causally upstream of or within DNA recombination (occurs in B cell) [mutant phenotype: PMID 12504013]
- Dclre1c acts causally upstream of or within V(D)J recombination [mutant phenotype: PMID 23836881]
- Dclre1c acts causally upstream of or within double-strand break repair [mutant phenotype: PMID 12615897]
- Dclre1c acts causally upstream of or within response to ionizing radiation [mutant phenotype: PMID 12615897]
- Dclre1c acts causally upstream of or within chromosome organization (occurs in fibroblast) [mutant phenotype: PMID 12504013]
- Dclre1c acts causally upstream of or within B cell differentiation (results in acquisition of features of B cell) [mutant phenotype: PMID 12504013]
- Dclre1c acts causally upstream of or within telomere maintenance [mutant phenotype: PMID 12615897]
- Dclre1c has single-stranded DNA endonuclease activity [sequence orthology: GO_REF:0000008]
Other statements:
- Dclre1c (located in nucleus) [curator inference: PMID 12615897]